LINC01840 (Homo sapiens): relations recorded in Comparative Toxicogenomics Database

LINC01840 is affected by benzo[e]pyrene [PMID 30157460]; methapyrilene [PMID 30157460].